Subunit: PPWD1
Organism: Homo sapiens

Complexes listed under this subunit:
- PPWD1 x3 [PDB; PDB:2a2n]